Relations of Homo sapiens MIR660 in Comparative Toxicogenomics Database, through Pathway Commons

MIR660 is affected by 17beta-estradiol [PMID 22950660]; biphenyl-4-amine [PMID 24857880]; cadmium dichloride [PMID 20145152]; decabromodiphenyl ether [PMID 34166751]; formaldehyde [PMID 21147603]; paracetamol [PMID 28545106]; sodium arsenite [PMID 28972549].